erythrose 4-phosphate
Macaca fascicularis, Comparative Toxicogenomics Database, MeSH C026959

Effects on cell and tissue processes:
- [Moxifloxacin inhibits the reaction [[Sodium Lactate co-treated with Pyruvates] results in increased gluconeogenesis]] which results in increased abundance of erythrose 4-phosphate, in Hepatocytes, Cells, Cultured (PMID 32004540)
